# PrpR regulon

Organism: Geobacter sp. M21
Source: RegPrecise 3
Regulator type: Transcription factor
Regulation mode: repressor
Size: 2 genes in 1 operons
Method: comparative genomics reconstruction; positions are relative to the first gene's start codon

Regulated operons:
- prpR-ach. Sites: ACTGTTGACAGT at -74 (score 4.1); GGTGTCGACAAT at -14 (score 4.8). Genes: prpR (GM21_0841): Propionate catabolism transcriptional regulator, GntR family; ach (GM21_0842): Acetyl-CoA hydrolase (EC 3.1.2.1).

Biological process: Methylcitrate utilization
Effector: 2-methylcitrate
Regulator family: GntR/Others
Regulator locus tag: GM21_0841
Regulog: PrpR - Desulfuromonadales
